Pathway figure: Molecular pathways regulating hepcidin transcription and iron metabolism in liver
Paper: Molecular Mechanisms of Iron Metabolism and Overload. Aditi Tayal, et al. Biomedicines. 2025 Sep;13(9). PMC12467715, F3
Candidate Homo sapiens genes, from OCR of the figure and alias matching: TFR2, HFE, BMPR2, STEAP3, NCOA4, ERFE

Caption: Molecular pathways regulating hepcidin transcription and iron metabolism in liver. Hepcidin expression is regulated by hepatic iron stores and plasma iron levels through the BMP2/6–BMPR–SMAD signaling pathway, modulated by hemojuvelin, matriptase-2, and neogenin. Plasma iron stimulates hepcidin via TFR1–HFE–TFR2 complex enhancing BMP signaling; while inflammation upregulates hepcidin through IL-6 activation of the JAK–STAT pathway. In contrast, erythropoietin-stimulated erythroblasts suppress hepcidin by secreting erythroferrone, which inhibits BMP2/6 signaling. Cellular iron homeostasis involves iron uptake (TFR1, STEAP3, DMT1), export (ferroportin), and storage in ferritin. Autophagic degradation of ferritin (ferritinophagy), mediated by NCOA4, releases iron into the labile pool, increasing reactive oxygen species (ROS) and promoting ferroptosis (Illustration by authors)
